Organism: Klebsiella pneumoniae subsp. pneumoniae (strain ATCC 700721 / MGH 78578)

Sub-pathway: GMP from XMP (L-Gln route)
Step 1 of 1: GMP synthase [glutamine-hydrolyzing], gene guaA (KPN78578_27820), UniProt A6TCC2, EC 6.3.5.2
  XMP + L-glutamine + ATP + H2O = GMP + L-glutamate + AMP + diphosphate + 2 H(+) [RHEA:11680]
  Function: Catalyzes the synthesis of GMP from XMP.
  Evidence for the pathway: by sequence model

Pathway: GMP biosynthesis (purine metabolism) in Klebsiella pneumoniae subsp. pneumoniae (strain ATCC 700721 / MGH 78578).
